# Akt2 (Akt serine/threonine kinase 2)

Organism: Mus musculus
Source: PhosphoSitePlus kinase-substrate dataset
Notation: residue and position, then seven residues on each side, with modifiable residues in lower case

Substrates (14):
- Cad (carbamoyl-phosphate synthetase 2, aspartate transcarbamylase, and dihydroorotase): S1406 GAGGRRLssFVTKGY in MGS (in vivo, human kinase); S1859 PPRIHRAsDPGLPAE (in vivo, human kinase)
- Cd34 (CD34 antigen): S343 yssGPGAsPETQGkA in CD34_antigen (in vitro, human kinase)
- Clk2 (CDC-like kinase 2): T343 HHSTIVstRHYRAPE in Pkinase (in vitro, human kinase)
- Ep300 (E1A binding protein p300): S1733 PGDSRRLsIQRCIQS (in vivo, human kinase); S1833 MLRRRMAsMQRTGVA (in vivo, human kinase)
- Gab2 (growth factor receptor bound protein 2-associated protein 2): T388 ATIPRRNtLPAMDNS (in vivo); S211 TENARSAsFSQGTRQ (in vivo); T388 ATIPRRNtLPAMDNS (in vitro, human kinase); S211 TENARSAsFSQGTRQ (in vitro, human kinase)
- Hk2 (hexokinase 2): T473 QHRARQKtLESLKLS in Hexokinase_1 (in vivo, human kinase)
- Myo5a (myosin VA): S1650 GLRKRtssIADEGty (in vivo); S1650 GLRKRtssIADEGty (in vitro, human kinase)
- Pcbp1 (poly(rC) binding protein 1): S43 VKRIREEsGARINIs in KH_1 (in vivo, human kinase)
- Pitx2 (paired-like homeodomain transcription factor 2): T90 KRQRRQRtHFTSQQL in Homeodomain (in vivo); T90 KRQRRQRtHFTSQQL in Homeodomain (in vitro, human kinase)
- Ppargc1a (peroxisome proliferative activated receptor, gamma, coactivator 1 alpha): S570 RMRSRsRsFsRHRSC (in vivo)
- Sik2 (salt inducible kinase 2): S358 DGRQRRPstIAEQTV (in vivo); S358 DGRQRRPstIAEQTV (in vitro, human kinase)
- Sox9 (SRY (sex determining region Y)-box 9): S181 YQPrrrKsVKNGQAE (in vivo and in vitro)
- Stxbp4 (syntaxin binding protein 4): S99 RAKLRSEsPWEIAFI (in vivo and in vitro)
- Tmod3 (tropomodulin 3): S71 FDRERLLsYLEkQAL in Tropomodulin (in vivo and in vitro, human kinase)
